MNXR165036: coenzyme F420-1:gamma-L-glutamate ligase

Reaction: GDP + oxidized factor 420-6 + H(+) + phosphate = GTP + oxidized factor 420-5 + L-glutamate
Mass and charge balanced.
Compounds:
- GDP (MNXM1103285; chebi:58189), C10H12N5O11P2, charge -3, SMILES NC1=NC2=C(N=CN2[C@@H]2O[C@H](COP(=O)([O-])OP(=O)([O-])[O-])[C@@H](O)[C@H]2O)C(=O)N1
- oxidized factor 420-6 (MNXM1364512; metacycM:CPD-19652), C49H55N9O30P, charge -9, SMILES C[C@H](OP(=O)([O-])OC[C@@H](O)[C@@H](O)[C@@H](O)CN1C2=CC(O)=CC=C2C=C2C(=O)[N-]C(=O)N=C21)C(=O)N[C@@H](CCC(=O)N[C@@H](CCC(=O)N[C@@H](CCC(=O)N[C@@H](CCC(=O)N[C@@H](CCC(=O)N[C@@H](CCC(=O)[O-])C(=O)[O-])C(=O)[O-])C(=O)[O-])C(=O)[O-])C(=O)[O-])C(=O)[O-]
- H(+) (MNXM1; mnx:PROTON), H, charge 1, SMILES [H+]
- phosphate (MNXM9; chebi:43474), HO4P, charge -2, SMILES [H]OP(=O)([O-])[O-]
- GTP (MNXM1103553; chebi:37565), C10H12N5O14P3, charge -4, SMILES NC1=NC2=C(N=CN2[C@@H]2O[C@H](COP(=O)([O-])OP(=O)([O-])OP(=O)([O-])[O-])[C@@H](O)[C@H]2O)C(=O)N1
- oxidized factor 420-5 (MNXM1370413; metacycM:CPD-19653), C44H49N8O27P, charge -8, SMILES C[C@H](OP(=O)([O-])OC[C@@H](O)[C@@H](O)[C@@H](O)CN1C2=CC(O)=CC=C2C=C2C(=O)[N-]C(=O)N=C21)C(=O)N[C@@H](CCC(=O)N[C@@H](CCC(=O)N[C@@H](CCC(=O)N[C@@H](CCC(=O)N[C@@H](CCC(=O)[O-])C(=O)[O-])C(=O)[O-])C(=O)[O-])C(=O)[O-])C(=O)[O-]
- L-glutamate (MNXM741173; chebi:29985), C5H8NO4, charge -1, SMILES [NH3+][C@@H](CCC(=O)[O-])C(=O)[O-]
EC numbers: 6.3.2.34 (coenzyme F420-1:gamma-L-glutamate ligase)

The same reaction in each source database:
- MetaCyc RXN-20713: oxidized factor 420-5 + L-glutamate + GTP => oxidized factor 420-6 + GDP + phosphate + H+
